A KEGG ortholog group

Pathways
  mRNA surveillance pathway (map03015)

Diseases
  Pontocerebellar hypoplasia (H00897)

Functional classification
  KEGG Orthology (KO) > Brite Hierarchies > Protein families: genetic information processing > Messenger RNA biogenesis
  Enzymes > 2. Transferases > 2.7  Transferring phosphorus-containing groups > 2.7.1  Phosphotransferases with an alcohol group as acceptor > 2.7.1.78  polynucleotide 5'-hydroxyl-kinase
  Messenger RNA biogenesis > Eukaryotic type > mRNA processing factors > 3' end processing > Pre-mRNA cleavage factor IIm (CFIIm)

Name of this ortholog: polyribonucleotide 5'-hydroxyl-kinase
KEGG ortholog K14399
Symbol: CLP1, HERB
EC: 2.7.1.78

Genes in model organisms
  Homo sapiens (human): CLP1
  Mus musculus (house mouse): Clp1
  Drosophila melanogaster (fruit fly): cbc
  Caenorhabditis elegans (nematode): clpf-1
  Saccharomyces cerevisiae (budding yeast): CLP1
  Arabidopsis thaliana (thale cress): CLPS3, CLPS5
  Rattus norvegicus (rat): Clp1
  Danio rerio (zebrafish): clp1
  Schizosaccharomyces pombe (fission yeast): SPOM_SPAC22H10.05C
  Oryza sativa japonica (Japanese rice): P0027A02.1

Cross-references
  GO: 0046404 0051736

References
  Ramirez A et al. Human RNA 5'-kinase (hClp1) can function as a tRNA splicing enzyme in vivo. RNA 14:1737-45 (2008) doi:10.1261/rna.1142908
